Caption: Proposed signaling pathway for basal and BK-mediated eNOS activation in inflamed endothelium. A, in healthy (control) endothelial cells, eNOS is inactive and does not interact with calmodulin (CaM) at resting Ca2+ levels. Conversely, eNOS associates with CaM at resting Ca2+ levels in HLMVEC pretreated with IL-1β and IFN-γ (cytokine-treated) for 16–24 h. Consequently, basal l-Arg-dependent eNOS activity is enhanced in cytokine-treated but not control cells. B, in cytokine-treated HLMVEC, prolonged B2R-dependent NO production is mediated by PTx-sensitive Gαi/o, MEK1/2-dependent JNK1/2 activation. The mechanism by which JNK1/2 regulates eNOS activation has yet to be determined, but it might involve JNK1/2-dependent phosphorylation of eNOS in a region that facilitates Ca2+-CaM binding, thereby reducing its dependence on increases in [Ca2+]i. B2R-mediated NO production inhibits migration of cytokine-treated HLMVEC, which was partially reversed in the presence of the ROS scavenger tempol. Impaired cell migration could prevent proper angiogenesis and wound healing.
Paper: Endothelial Nitric-oxide Synthase Activation Generates an Inducible Nitric-oxide Synthase-like Output of Nitric Oxide in Inflamed Endothelium. Jessica L. Lowry, et al. J Biol Chem. 2013 Feb 8;288(6):4174-4193. PMC3567667, F13
Pathway figure: Proposed signaling pathway for basal and BK-mediated eNOS activation in inflamed endothelium
